Candidate Homo sapiens genes, from OCR of the figure and alias matching: TNF, LTB, TRAF2, TRAF3, RELB
Candidate Mus musculus genes, from OCR of the figure and alias matching: Tnf, Il1, Ltb, Traf2, Traf3, Relb

Caption: The canonical and non-canonical NF-κB signaling pathway. (a) The canonical NF-κB signaling pathway is activated by cytokines such as TNFα, IL-1β, and LPS, recruiting TAK1 to phosphorylate IKK complex. Activated IKK complex then phosphorylate IκBα, leading to the ubiquitination and degradation of IκBα, and releasing NF-κB subunits to translocate to the nucleus. (b) The non-canonical NF-κB signaling pathway is stimulated by specific members of TNF cytokine family, including BAFF-R, LTβR, and CD40. Receptor activation recruits TRAF2/3, leading to the ubiquitination and degradation of TRAF2/3 by cIAP1/2, resulting in the stabilization and accumulation of NIK. IKKα is phosphorylated by NIK, leading to the ubiquitination and partial degradation of p100 to form p52 and nuclear translocation of p52-RelB dimers. Red numbered hotspots (1)-(5) indicate representative levels at which HBV proteins perturb the pathway, as detailed in subsequent sections and figures
Paper: New Insights into the Role of NF-κB in Hepatitis B Virus Infection. Shana Halemubieke, et al. Int J Biol Sci. 2026;22(5). PMC12965250, F1
Pathway figure: Canonical and non-canonical NFKB signaling pathway
